SBML model, repository wikipathways/SARS-CoV-2-WikiPathways: WP5027

Publication: PMID 33188728

The pathway depicted how nsp1 from SARS-CoV 2 may inhibit translation in the host cell (Yuan S et al 2020, PubMed 33188728). nsp1 protein competes with the EIF3J subunit of the EIF3s complex for binding to the 40S ribosomal subunit. The resulted 43S pre-initiation complex can no longer load the mRNA from the host cell for starting translation.
[DataNode:dea7c] Unknown species type: RoundedRectangle. Using Unknown [Label:dfc42] Label cannot be part of reaction. Tranforming to Unknown [HeterodimerAssociationReaction:id8b1ce7b7] Reaction should contain at least 2 reactants. GraphId: id8b1ce7b7 [HeterodimerAssociationReaction:id573935d6] Reaction should contain at least 2 reactants. GraphId: id573935d6 [HeterodimerAssociationReaction:id8da43876] Reaction should contain at least 2 reactants. GraphId: id8da43876 [HeterodimerAssociationReaction:id4b83f12a] Reaction should contain at least 2 reactants. GraphId: id4b83f12a [HeterodimerAssociationReaction:id2d00e6ed] Reaction should contain at least 2 reactants. GraphId: id2d00e6ed [Complex:b3416] Empty element is invalid [Complex:fc4ad] Empty element is invalid [Complex:a4238] Empty element is invalid [Complex:bff98] Empty element is invalid [Complex:be8a6] Empty element is invalid [Complex:cd51d] Empty element is invalid [Complex:c0c98] Empty element is invalid [Complex:d44ca] Empty element is invalid


Species
- EIF3D: symbol species_0; initial 0; GeneID 8664
- EIF1: symbol species_1; initial 0; GeneID 10209
- EIF3E: symbol species_2; initial 0; GeneID 3646
- 43S Pre-initiation 
Complex: symbol species_3; initial 0
- EIF3I: symbol species_4; initial 0; GeneID 8668
- EIF3J: symbol species_5; initial 0; GeneID 8669
- EIF3I: symbol species_6; initial 0; GeneID 8668
- EIF3B: symbol species_7; initial 0; GeneID 8662
- EIF3D: symbol species_8; initial 0; GeneID 8664
- EIF3B: symbol species_9; initial 0; GeneID 8662
- EIF2S1: symbol species_10; initial 0; GeneID 1965
- EIF2S2: symbol species_11; initial 0; GeneID 8894
- EIF5: symbol species_12; initial 0; GeneID 1983
- Ternary complex: symbol species_13; initial 0
- EIF2S3: symbol species_14; initial 0; GeneID 1968
- EIF3G: symbol species_15; initial 0; GeneID 8666
- EIF3H: symbol species_16; initial 0; GeneID 8667
- EIF1: symbol species_17; initial 0; GeneID 10209
- EIF3H: symbol species_18; initial 0; GeneID 8667
- EIF1: symbol species_19; initial 0; GeneID 10209
- 40S cytosolic small 
ribosomal subunit: symbol species_20; initial 0
- Ternary complex: symbol species_21; initial 0
- met-tRNAi: symbol species_22; initial 0; CHEBI:13145
- EIF3F: symbol species_23; initial 0; GeneID 8665
- Eukaryotic translation initiation
factor 3 complex
: symbol species_24; initial 0
- EIF5: symbol species_25; initial 0; GeneID 1983
- EIF3F: symbol species_26; initial 0; GeneID 8665
- EIF1A: symbol species_27; initial 0; GeneID 1964. Also known as EIF1AX
- EIF1A: symbol species_28; initial 0; GeneID 1964. Also known as EIF1AX
- nsp1: symbol species_29; initial 0. wikidata Q90038952
- EIF3C: symbol species_30; initial 0; GeneID 8663
- EIF3C: symbol species_31; initial 0; GeneID 8663
- 40S cytosolic small 
ribosomal subunit: symbol species_32; initial 0
- EIF3A: symbol species_33; initial 0; GeneID 8661
- EIF3G: symbol species_34; initial 0; GeneID 8666
- EIF5: symbol species_35; initial 0; GeneID 1983
- 40S cytosolic small 
ribosomal subunit: symbol species_36; initial 0
- EIF3E: symbol species_37; initial 0; GeneID 3646
- Eukaryotic translation initiation
factor 3 complex
: symbol species_38; initial 0
- EIF3A: symbol species_39; initial 0; GeneID 8661
- EIF1A: symbol species_40; initial 0; GeneID 1964. Also known as EIF1AX
- Load mRNA and start translation: symbol species_41; initial 0
- Eukaryotic translation initiation
factor 3 complex
: symbol species_42; initial 0
- EIF3J: symbol species_43; initial 0; GeneID 8669

Reactions
1. id8da43876: EIF1A (species_40) => 40S cytosolic small 
ribosomal subunit (species_32)
2. idad839e9d: nsp1 => EIF3J (species_5)
3. id4b83f12a: Eukaryotic translation initiation
factor 3 complex
 (species_24) => 40S cytosolic small 
ribosomal subunit (species_32)
4. id573935d6: EIF1 (species_17) => 40S cytosolic small 
ribosomal subunit (species_32)
5. id78120f40 (biochemical reaction): 40S cytosolic small 
ribosomal subunit (species_32) => Eukaryotic translation initiation
factor 3 complex
 (species_42)
6. id2d00e6ed: Ternary complex (species_21) => Eukaryotic translation initiation
factor 3 complex
 (species_42)
7. idb76f4fdf (biochemical reaction): Eukaryotic translation initiation
factor 3 complex
 (species_42) => Ternary complex (species_13)
8. id19d08a66 (catalysis): Ternary complex (species_13) => Load mRNA and start translation
9. id8b1ce7b7: EIF5 (species_12) => 40S cytosolic small 
ribosomal subunit (species_32)